acetovanillone
Oryctolagus cuniculus, Comparative Toxicogenomics Database, MeSH C056165

Interactions in context:
- [acetovanillone co-treated with Alloxan] results in decreased activity of PCK1 protein (PMID 20934416)
- acetovanillone inhibits the reaction [Alloxan results in increased activity of PCK2 protein] (PMID 20934416)
- acetovanillone inhibits the reaction [[cupric chloride co-treated with Homocysteine] results in increased expression of PDE5A protein] (PMID 18097500)
